Pathway figure: Anti-TNFR2 bs-Ab mechanism of action
Paper: Understanding the role of TNFR2 signaling in the tumor microenvironment of breast cancer. Ali Mussa, et al. J Exp Clin Cancer Res. 2024;43(NA). PMC11603874, F11
Candidate Homo sapiens genes, from OCR of the figure and alias matching: MSC, ARG1, EGFR

Caption: Anti-TNFR2 bs-Ab mechanism of action. A. DCs activate both CD8+ T cells and NK cells by TAA-MHC-1 presentation and secretion of IL-12 and IFN-γ. B, C, and D. Following the activation, CD8+ T cells and NK cells will attack and destroy BC cells by producing high quantities of IL-12, IFN-γ, and gra-B. BC cells and BCSCs, in turn, express EGFR, Mb-TNF-α, TNFR2, PD-1, PD-L1, and CTLA-4, and also produce IL-6, IL-10, PEG2, VEGF, TGF-β, and ARG-1, which suppress DCs, CD8+ T cells, and NK cells. Other immunosuppressive cells, including MDSCs, T-regs, B-regs, CAFs, EPCs, and MSCs in the BC TME also produce tremendous quantities of IL-6, IL-10, PEG2, VEGF, ARG-1, and TGF-β, as well as over-express TNFR2, PD-1, PD-L1, EGFR, Mb-TNF-α, and CTLA-4, leading to DC, CD8+ T cell, and NK cell suppression. E. T cell engager bs-Ab (TNFR2 × CD3ε) targeting CD3ε on CD8+ T cells and TNFR2 on BC cells and BCSCs, blocking the signals of TNFR2 and stimulating CD8+ T cells to kill tumors. F. NK cells engager bs-Ab (TNFR2 × NK cell activating receptors) targeting NK cell activating receptors (NCR1, NCR2/NKp44, NCR3/NKp30, NCR3/NKp46, NKG2D, and MICA/B) on NK cells and TNFR2 on BC cells and BCSCs blocking the signals of TNFR2 and stimulating NK cells to kill tumor. G, I, and L. bs-Ab targeting TNFR2 on TNFR2+ cells to hinder its signal as well as targeting CTLA-4, PD-1, PD-L1, Mb-TNF-α, ARG-1, PGE2 TGFβR2, VEGFR1,2, IL-6R, and IL-10R expressed by the same cells inhibit their signaling pathway. These bs-Ab capture TGF-β, VEGF, IL-6, IL-10, ARG-1, and PGE2, which in turn diminishes the immunosuppressive effect in BC TME. K. bs-Ab (TNFR2 × EGFR) targeting TNFR2 and EGFR on BC cells, BCSCs, and the immunosuppressive cells to suppress their signals and induce an effective anti-tumor immune response. L. Bs-Ab (TNFR2 × TNFR2) binding to one chain of the tri-TNFR2 complex to prevent clustering on the surface of BC cells, BCSCs, MDSCs, T-regs, B-regs, CAFs, EPCs, and MSCs. TNFR2, tumor necrosis factor receptor type two; Mb-TNF-α, membrane-bound tumor necrosis factor; Bs-Ab, bi-specific antibody; c-DC1, type 1 conventional DCs; BC, breast cancer; BCSCs, breast cancer stem cells; TAA, tumor associated antigen; MHC-1, major histocompatibility complex class one; IL-6, interleukin 6; IL-10, interleukin 10; IL-12, interleukin 12; IFN-γ, interferon gamma; gra-B, granzyme B; EGFR, epidermal growth factor receptor; PD-1, programmed cell death 1; PD-L1, programmed cell death ligand 1; CTLA-4, cytotoxic T lymphocyte antigen 4; TGF-β, transforming-growth factor β; VEGF, vascular endothelial growth factor; PEG2, prorstaglandin-E2; ARG-1, arginase-1; MDSCs, myeloid-derived suppressor cells; T-regs, T regulatory cells; B-regs, B regulatory cells, CAFs, cancer associated fibroblast; EPCs, endothelial progenitor cells; MSCs, mesenchymal stem cells; TME, tumor microenvironment; NCR1, natural cytotoxicity triggering receptor 1; NCR3, natural cytotoxicity triggering receptor 3; MICA and B, MHC class I chain-related polypeptide A and B; NKG2D, natural killer group 2-member D; NKp30, natural killer protein 30; NKp44, natural killer protein 44; NKp46, natural killer protein 46
